Role of miR-148a in Hepatitis B Associated Hepatocellular Carcinoma
Role of miR-148a in Hepatitis B Associated Hepatocellular Carcinoma. Ke Yuan, et al. PLoS One. 2012;7(4):e35331. PMC3322146, Figure 8

miR148a increases β-catenin expression by inhibiting PTEN. See the text for additional details.

Possible Homo sapiens genes, matched automatically to the figure's text: MIR148A, PTEN, CTNNB1
